# Klrk1
Organism: Mus musculus
Protein name: NKG2-D type II integral membrane protein

Ligands in cell-cell communication lists:
1. H2-T23 (H-2 class I histocompatibility antigen, D-37 alpha chain): listed by NicheNet v1, OmniPath ligrecextra; predicted; PMID 24223577, 14734748, 9486650, 9886400, 28484462, 9815261
2. H60a: listed by CellChatDB v2, ConnectomeDB2025; MHC-I signalling; cell-cell contact; PMID 24223577, 10894171
3. Raet1e (Retinoic acid early-inducible protein 1-epsilon): listed by Cain 2020, OmniPath ligrecextra; stimulation; PMID 14508119, 20530255, 19424970, 11754823, 26041808, 28559451, 12732206, 23025544, 19658097, 15240696, 11239445, 18544572, 29651291, 24223577, 19436053
4. Ulbp1: listed by Baccin 2020, CellChatDB v2; MHC-I signalling; cell-cell contact; membrane ligand; curators' verdict: not expressed; PMID 24223577, 10894171
5. H60b (Histocompatibility antigen 60b): listed by ConnectomeDB2025; PMID 10894171
6. H60c (Histocompatibility antigen 60c): listed by ConnectomeDB2025; PMID 10894171
7. Pik3cb (Phosphatidylinositol 4,5-bisphosphate 3-kinase catalytic subunit beta isoform): listed by NicheNet v1; predicted
8. Q8HWA3: listed by OmniPath ligrecextra; stimulation; PMID 10894171, 24223577, 26041808, 28559451, 11239445, 19424970
9. Rae1 (mRNA export factor): listed by ConnectomeDB2025; inferred from the human pair; PMID 10894171
10. Raet1a (Retinoic acid early-inducible protein 1-alpha): listed by CellChatDB v2; MHC-I signalling; cell-cell contact; PMID 24223577